A human gene variant entry

Variations
mutations; OmimVar: 620823

Networks
Spliceosome (nt06547)

Diseases
ReNU syndrome (H02804)

The variant described above: RNU4-2 mutation
KEGG variant 26834v1, Homo sapiens
Type: Loss of function
Gene: RNU4-2  RNA, U4 small nuclear 2

References
Chen Y et al. De novo variants in the RNU4-2 snRNA cause a frequent neurodevelopmental syndrome. Nature 632:832-840 (2024) doi:10.1038/s41586-024-07773-7
